Receptor: Tas2r136
Organism: Mus musculus
Protein name: Taste receptor type 2 member 136

Ligands in cell-cell communication lists:
Agt (Angiotensinogen): listed by NicheNet v1; predicted
Apln (Apelin): listed by NicheNet v1; predicted
Ccl19 (C-C motif chemokine 19): listed by NicheNet v1; predicted
Ccl20 (C-C motif chemokine 20): listed by NicheNet v1; predicted
Ccl21a (C-C motif chemokine 21a): listed by NicheNet v1; predicted
Ccl25 (C-C motif chemokine 25): listed by NicheNet v1; predicted
Ccl28 (C-C motif chemokine 28): listed by NicheNet v1; predicted
Ccl5 (C-C motif chemokine 5): listed by NicheNet v1; predicted
Cort (Cortistatin): listed by NicheNet v1; predicted
Cxcl1 (Growth-regulated alpha protein): listed by NicheNet v1; predicted
Cxcl10 (C-X-C motif chemokine 10): listed by NicheNet v1; predicted
Cxcl11 (C-X-C motif chemokine 11): listed by NicheNet v1; predicted
Cxcl12 (Stromal cell-derived factor 1): listed by NicheNet v1; predicted
Cxcl13 (C-X-C motif chemokine 13): listed by NicheNet v1; predicted
Cxcl16 (C-X-C motif chemokine 16): listed by NicheNet v1; predicted
Cxcl2 (C-X-C motif chemokine 2): listed by NicheNet v1; predicted
Cxcl5 (C-X-C motif chemokine 5): listed by NicheNet v1; predicted
Cxcl9 (C-X-C motif chemokine 9): listed by NicheNet v1; predicted
Gal (Galanin peptides): listed by NicheNet v1; predicted
Gm13306: listed by NicheNet v1; predicted
Hc: listed by NicheNet v1; predicted
Insl5 (Insulin-like peptide INSL5): listed by NicheNet v1; predicted
Npy (Pro-neuropeptide Y): listed by NicheNet v1; predicted
Pdyn (Proenkephalin-B): listed by NicheNet v1; predicted
Penk (Proenkephalin-A): listed by NicheNet v1; predicted
Pf4 (Platelet factor 4): listed by NicheNet v1; predicted
Pmch (Pro-MCH): listed by NicheNet v1; predicted
Pnoc (Prepronociceptin): listed by NicheNet v1; predicted
Pomc (Pro-opiomelanocortin): listed by NicheNet v1; predicted
Ppbp: listed by NicheNet v1; predicted
Ppy (Pancreatic polypeptide prohormone): listed by NicheNet v1; predicted
Pyy (Peptide YY): listed by NicheNet v1; predicted
Rln3 (Relaxin-3): listed by NicheNet v1; predicted
Saa1 (Serum amyloid A-1 protein): listed by NicheNet v1; predicted
Sst (Somatostatin): listed by NicheNet v1; predicted